ModelSEED biochemistry: reactions without an EC number (Primary Database) (part 83 of 108)

21104 reactions.

H2O + 1-octadecanoyl-2-(15-hydroxy-(5Z,8Z,11Z,13E)-eicosatetraenoyl)-sn-glycero-3-phosphoethanolamine => H+ + 1-acyl-sn-glycero-3-phosphoethanolamine (n-C18:0) + 15-hydroxy-(5Z,8Z,11Z,13E)-eicosatetraenoate
  63256, rxn55425; dG'0 -6.7 +/- 0.6 kcal/mol (eQuilibrator); Rhea 63256, 63257, 63258, 63259
O2 + 1-octadecanoyl-2-(5Z,8Z,11Z,14Z-eicosatetraenoyl)-sn-glycero-3-phosphocholine => 1-octadecanoyl-2-(15-hydroperoxy-5Z,8Z,11Z,13E-eicosatetraenoyl)-sn-glycero-3-phosphocholine
  63264, rxn55426; Rhea 63264, 63265, 63266, 63267
O2 + 1-octadecanoyl-2-(5Z,8Z,11Z,14Z)-eicosatetraenoyl-sn-glycero-3-phosphoethanolamine => 1-octadecanoyl-2-(15-hydroperoxy-5Z,8Z,11Z,13E-eicosatetraenoyl)-sn-glycero-3-phosphoethanolamine
  63268, rxn55427; Rhea 63268, 63269, 63270, 63271
O2 + 1-octadecanoyl-2-(5Z,8Z,11Z,14Z-eicosatetraenoyl)-sn-glycero-3-phospho-(1D-myo-inositol) => 1-octadecanoyl-2-(15-hydroperoxy-5Z,8Z,11Z,13E-eicosatetraenoyl)-sn-glycero-3-phospho-(1D-myo-inositol)
  63272, rxn55428; Rhea 63272, 63273, 63274, 63275
O2 + a 1-acyl-2-(5Z,8Z,11Z,14Z-eicosatetraenoyl)-sn-glycero-3-phospho-(1D-myo-inositol) <=> a 1-acyl-2-(15-hydroperoxy-5Z,8Z,11Z,13E-eicosatetraenoyl)-sn-glycero-3-phospho-(1D-myo-inositol)
  63276, rxn55429; Rhea 63276, 63277, 63278, 63279
O2 + a 1-acyl-2-(8Z,11Z,14Z-eicosatrienoyl)-sn-glycero-3-phospho-(1D-myo-inositol) <=> a 1-acyl-2-(15-hydroperoxy-8Z,11Z,13E-eicosatrienoyl)-sn-glycero-3-phospho-(1D-myo-inositol)
  63280, rxn55430; Rhea 63280, 63281, 63282, 63283
O2 + Arachidonate => 8-hydroperoxy-(5Z,9E,11Z,14Z)-eicosatetraenoate
  63284, rxn55431; Rhea 63284, 63285, 63286, 63287
O2 + Arachidonate => 9-hydroperoxy-(5Z,7E,11Z,14Z)-eicosatetraenoate
  63288, rxn55432; Rhea 63288, 63289, 63290, 63291
S-Adenosyl-L-methionine + N(1)-methylpseudouridine(1248) in human 18S rRNA <=> H+ + 5-Methylthioadenosine + N(1)-methyl-N(3)-[(3S)-3-amino-3-carboxypropyl]pseudouridine(1248) in human 18S rRNA
  63292, rxn55433; Rhea 63292, 63293, 63294, 63295; not balanced as written (CPDFORMERROR)
S-Adenosyl-L-methionine + an N(1)-methylpseudouridine in 16S/18S rRNA <=> H+ + 5-Methylthioadenosine + N(1)-methyl-N(3)[(3S)-3-amino-3-carboxypropyl]pseudouridine in 16S/18S rRNA
  63296, rxn55434; Rhea 63296, 63297, 63298, 63299; not balanced as written (CPDFORMERROR)
S-Adenosyl-L-methionine + N(1)-methylpseudouridine(1191) in yeast 18S rRNA <=> H+ + 5-Methylthioadenosine + N(1)-methyl-N(3)-[(3S)-3-amino-3-carboxypropyl]pseudouridine(1191) in yeast 18S rRNA
  63300, rxn55435; Rhea 63300, 63301, 63302, 63303; not balanced as written (CPDFORMERROR)
H2O + dipalmitoyl phosphatidate => H+ + Palmitate + 1-Palmitoylglycerol 3-phosphate
  63304, rxn55436; Rhea 63304, 63305, 63306, 63307
O2 + Arachidonate => 11-hydroperoxy-(5Z,8Z,12E,14Z)-eicosatetraenoate
  63308, rxn55437; Rhea 63308, 63309, 63310, 63311
O2 + 8,11,14-Icosatrienoate => 15-hydroperoxy-(8Z,11Z,13E)-eicosatrienoate
  63312, rxn55438; Rhea 63312, 63313, 63314, 63315
O2 + Linoleate => 9-hydroperoxy-(10E,12Z)-octadecadienoate
  63316, rxn55439; Rhea 63316, 63317, 63318, 63319
ATP + 2-mono-C18:1 <=> ADP + H+ + 2-(9Z-octadecenoyl)-sn-glycero-3-phosphate
  63328, rxn55441; dG'0 -2.6 +/- 0.4 kcal/mol (eQuilibrator); Rhea 63328, 63329, 63330, 63331
alpha-L-arabinopyranose <=> beta-L-arabinopyranose
  63332, rxn55442; dG'0 0.0 +/- 0.0 kcal/mol (eQuilibrator); Rhea 63332, 63333, 63334, 63335
alpha-D-Xylose <=> beta-D-Xylose
  63336, rxn55443; dG'0 0.0 +/- 0.0 kcal/mol (eQuilibrator); Rhea 63336, 63337, 63338, 63339
ATP + L-amino acyl-L-seryl-[protein] <=> ADP + Phosphate + H+ + (S,S)-2-(C-substituted-aminomethyl)-4-acyl-2-oxazoline-[protein]
  63340, rxn55444; Rhea 63340, 63341, 63342, 63343; not balanced as written (CPDFORMERROR)
ATP + L-amino acyl-L-threonyl-[protein] <=> ADP + Phosphate + H+ + (S,S)-2-(C-substituted-aminomethyl)-4-acyl-5-methyl-2-oxazoline-[protein]
  63344, rxn55445; Rhea 63344, 63345, 63346, 63347; not balanced as written (CPDFORMERROR)
ATP + L-amino acyl-L-cysteinyl-[protein] <=> ADP + Phosphate + H+ + (1S,4R)-2-(C-substituted-aminomethyl)-4-acyl-2-thiazoline-[protein]
  63348, rxn55446; Rhea 63348, 63349, 63350, 63351; not balanced as written (CPDFORMERROR)
O2 + 2 H+ + strcoa + 2 reduced [2Fe-2S]-[ferredoxin] <=> 2 H2O + Oleoyl-CoA + 2 oxidized [2Fe-2S]-[ferredoxin]
  63352, rxn55447; Rhea 63352, 63353, 63354, 63355; not balanced as written (CPDFORMERROR)
O2 + (1S,4R)-2-(C-substituted-aminomethyl)-4-acyl-2-thiazoline-[protein] <=> H2O2 + (S)-2-(C-substituted-aminomethyl)-4-acyl-1,3-thiazole-[protein]
  63356, rxn55448; Rhea 63356, 63357, 63358, 63359; not balanced as written (CPDFORMERROR)
O2 + (S,S)-2-(C-substituted-aminomethyl)-4-acyl-2-oxazoline-[protein] <=> H2O2 + (S)-2-(C-substituted-aminomethyl)-4-acyl-1,3-oxazole-[protein]
  63360, rxn55449; Rhea 63360, 63361, 63362, 63363; not balanced as written (CPDFORMERROR)
O2 + (S,S)-2-(C-substituted-aminomethyl)-4-acyl-5-methyl-2-oxazoline-[protein] <=> H2O2 + (S)-2-(C-substituted-aminomethyl)-4-acyl-5-methyl-1,3-oxazole-[protein]
  63364, rxn55450; Rhea 63364, 63365, 63366, 63367; not balanced as written (CPDFORMERROR)
an acyl-CoA + L-cysteinyl-[protein] <=> CoA + an S-acyl-L-cysteinyl-[protein]
  63372, rxn55452; Rhea 63372, 63373, 63374, 63375; not balanced as written (CPDFORMERROR)
O2 + an omega-methyl-ultra-long-chain fatty acid + reduced [NADPH--hemoprotein reductase] <=> H2O + H+ + OMEGA-HYDROXY-FATTY-ACID + oxidized [NADPH--hemoprotein reductase]
  63376, rxn55453; Rhea 63376, 63377, 63378, 63379; not balanced as written (CPDFORMERROR)
H2O + 2-Acetyl-1-alkyl-sn-glycero-3-phosphocholine <=> H+ + Phosphocholine + 1-Alkyl-2-acetyl-sn-glycerol
  63380, rxn55454; Rhea 63380, 63381, 63382, 63383
H2O + 1-O-octadecyl-2-acetyl-sn-glycero-3-phosphocholine => H+ + Phosphocholine + 1-O-octadecyl-2-acetyl-sn-glycerol
  63384, rxn55455; Rhea 63384, 63385, 63386, 63387
H2O + 2 Sulfur-Acceptors + ferroheme o <=> 2 H+ + 2 Donor-H2 + Fe(II)-heme a
  63388, rxn55456; Rhea 63388, 63389, 63390, 63391; not balanced as written (CI:2)
H2O + Sulfur-Acceptors + ferroheme o <=> 2 H+ + Donor-H2 + ferroheme i
  63392, rxn55457; Rhea 63392, 63393, 63394, 63395; not balanced as written (CI:2)
H2O + Sulfur-Acceptors + ferroheme i <=> 2 H+ + Donor-H2 + hydroxyferroheme i
  63396, rxn55458; Rhea 63396, 63397, 63398, 63399; not balanced as written (CI:2)
2 H+ + hydroxyferroheme i <=> H2O + Fe(II)-heme a
  63400, rxn55459; Rhea 63400, 63401, 63402, 63403; not balanced as written (CI:-2)
O2 + FADH2 + 3,6-dichloropyridine-2,5-diol => H2O + FAD + H+ + Cl- + 6-chloro-3-hydroxypyridine-2,5-dione
  63404, rxn55460; Rhea 63404, 63405, 63406, 63407
O2 + FADH2 + 6-chloropyridine-2,3,5-triol => H2O + FAD + H+ + Cl- + 3,6-dihydroxypyridine-2,5-dione
  63408, rxn55461; Rhea 63408, 63409, 63410, 63411
O2 + FADH2 + 2,4,6-Trichlorophenol => H2O + FAD + Cl- + 2,6-dichlorobenzoquinone
  63412, rxn55462; MetaCyc RXN-20721; Rhea 63412, 63413, 63414, 63415
O2 + FADH2 + 2,6-Dichlorohydroquinone => H2O + FAD + 2 H+ + Cl- + 2-chloro-6-hydroxy-1,4-benzoquinone
  63416, rxn55463; MetaCyc RXN-20723; Rhea 63416, 63417, 63418, 63419
H2O + 1,2,3-tri-(5Z,8Z,11Z,14Z-eicosatetraenoyl)-glycerol <=> H+ + Arachidonate + a di-(5Z,8Z,11Z,14Z-eicosatetraenoyl)-glycerol
  63432, rxn55464; Rhea 63432, 63433, 63434, 63435; not balanced as written (MI:C:-40/H:-63/O:-2/R:3)
H2O + 1,2,3-(4Z,7Z,10Z,13Z,16Z,19Z-docosahexaenoyl)-glycerol <=> H+ + Docosahexaenoic acid + a di-(4Z,7Z,10Z,13Z,16Z,19Z-docosahexaenoyl)-glycerol
  63436, rxn55465; Rhea 63436, 63437, 63438, 63439; not balanced as written (MI:C:-44/H:-63/O:-2/R:3)
GTP + H+ + 3-Phosphoglycerate <=> PPi + 3-[(R)-glyceryl]-diphospho-5'-guanosine
  63440, rxn55466; dG'0 -1.8 +/- 0.5 kcal/mol (eQuilibrator); MetaCyc RXN-21091; Rhea 63440, 63441, 63442, 63443
7,8-didemethyl-8-hydroxy-5-deazariboflavin + 3-[(R)-glyceryl]-diphospho-5'-guanosine <=> H+ + GMP + oxidized 3PG-factor420-0
  63452, rxn55467; MetaCyc RXN-21090; Rhea 63452, 63453, 63454, 63455
GTP + Geranylgeraniol <=> GDP + H+ + (2E,6E,10E)-geranylgeranyl monophosphate
  63460, rxn55468; dG'0 -0.9 +/- 0.6 kcal/mol (eQuilibrator); Rhea 63460, 63461, 63462, 63463
UTP + Geranylgeraniol <=> UDP + H+ + (2E,6E,10E)-geranylgeranyl monophosphate
  63464, rxn55469; dG'0 -2.9 +/- 0.5 kcal/mol (eQuilibrator); Rhea 63464, 63465, 63466, 63467
ATP + FARNESYLFARNESYLGERANIOL <=> ADP + H+ + all-trans-octaprenyl phosphate
  63468, rxn55470; dG'0 -2.6 +/- 0.4 kcal/mol (eQuilibrator); Rhea 63468, 63469, 63470, 63471
ATP + all-trans-hexaprenol <=> ADP + H+ + all-trans-hexaprenyl phosphate
  63472, rxn55471; dG'0 -2.6 +/- 0.4 kcal/mol (eQuilibrator); Rhea 63472, 63473, 63474, 63475
NADP + Dinoprostone <=> NADPH + H+ + (5Z,13E)-11alpha-Hydroxy-9,15-dioxoprost-13-enoate
  63476, rxn55472; dG'0 6.4 +/- 0.3 kcal/mol (eQuilibrator); MetaCyc RXN-23455; Rhea 63476, 63477, 63478, 63479
NADP + PGF2a <=> NADPH + H+ + 15-Keto-PGF2a
  63480, rxn55473; dG'0 6.4 +/- 0.3 kcal/mol (eQuilibrator); Rhea 63480, 63481, 63482, 63483
O2 + 2-Oxoglutarate + L-prolyl-[protein] <=> CO2 + Succinate + trans-4-hydroxy-L-prolyl-[protein]
  63484, rxn55474; Rhea 63484, 63485, 63486, 63487; not balanced as written (CPDFORMERROR)
NADPH + H+ + Phenanthraquinone => NADP + phenanthrene-9,10-diol
  63488, rxn55475; Rhea 63488, 63489, 63490, 63491
NADPH + H+ + Menadione <=> NADP + Menadiol
  63492, rxn55476; Rhea 63492, 63493, 63494, 63495
NADPH + H+ + GSNO => NADP + glutathione sulfinamide
  63500, rxn55477; Rhea 63500, 63501, 63502, 63503
NADPH + H+ + Daunomycin <=> NADP + 13-Dihydrodaunorubicin
  63504, rxn55478; dG'0 -6.4 +/- 0.3 kcal/mol (eQuilibrator); Rhea 63504, 63505, 63506, 63507
O2 + Haloacetate <=> H+ + 2R-HYDROPEROXY-FATTY-ACIDS
  63508, rxn55479; Rhea 63508, 63509, 63510, 63511
H2O2 + thioredoxin-dithiol <=> 2 H2O + trdox
  63528, rxn55480; Rhea 63528, 63529, 63530, 63531; not balanced as written (CPDFORMERROR)
H2O + Angiotensin I => L-Leucine + Angiotensin (1-9)
  63532, rxn55481; MetaCyc RXN-23198; Rhea 63532, 63533, 63534, 63535
H2O + [des-Arg(9)]-bradykinin <=> L-Phenylalanine + [des-Phe(8), des-Arg(9)]-bradykinin
  63536, rxn55482; Rhea 63536, 63537, 63538, 63539
H2O + Neurotensin <=> L-Leucine + neurotensin-(1-12)
  63540, rxn55483; Rhea 63540, 63541, 63542, 63543
H2O + Kinetensin <=> L-Leucine + kinetensin-(1-8)
  63544, rxn55484; Rhea 63544, 63545, 63546, 63547
H2O + Angiotensin (1-9) <=> Angiotensin (1-7) + L-phenylalanyl-L-histidine
  63548, rxn55485; dG'0 0.3 +/- 0.4 kcal/mol (eQuilibrator); Rhea 63548, 63549, 63550, 63551
H2O + Angiotensin (1-7) <=> Angiotensin (1-5) + L-histidyl-L-proline
  63552, rxn55486; dG'0 -0.9 +/- 0.5 kcal/mol (eQuilibrator); Rhea 63552, 63553, 63554, 63555
H2O + dynorphin A-(1-13) <=> L-Lysine + dynorphin A-(1-12)
  63556, rxn55487; dG'0 1.1 +/- 0.6 kcal/mol (eQuilibrator); Rhea 63556, 63557, 63558, 63559
H2O + Apelin-13 <=> L-Phenylalanine + apelin-12
  63564, rxn55488; Rhea 63564, 63565, 63566, 63567
H2O + beta-casomorphin-7 <=> L-Isoleucine + beta-casomorphin-6
  63568, rxn55489; Rhea 63568, 63569, 63570, 63571
H2O + neurotensin-(1-8) <=> L-Arginine + neurotensin-(1-7)
  63572, rxn55490; Rhea 63572, 63573, 63574, 63575
H2O + (22R)-2beta,3beta,14,20,25-pentahydroxy-6-oxo-5beta-cholest-7-en-22-yl phosphate => Phosphate + 20-Hydroxyecdysone
  63580, rxn55491; dG'0 -4.6 +/- 0.4 kcal/mol (eQuilibrator); Rhea 63580, 63581, 63582, 63583
H2O + 2-deoxyecdysone 22-phosphate => Phosphate + 2-Deoxyecdysone
  63584, rxn55492; dG'0 -4.6 +/- 0.4 kcal/mol (eQuilibrator); Rhea 63584, 63585, 63586, 63587
UDPglucuronate + Prunetin => UDP + 2 H+ + prunetin-4'-O-beta-D-glucuronide
  63588, rxn55493; Rhea 63588, 63589, 63590, 63591
1,2-dihexadecanoyl-sn-glycero-3-phosphocholine + 1-(1Z-octadecenyl)-2-(9Z-octadecenoyl)-sn-glycero-3-phosphoethanolamine <=> H+ + 1-(1Z-octadecenoyl)-2-(9Z-octadecenoyl)-sn-glycero-3-phospho-N-hexadecanoyl-ethanolamine + 2-hexadecanoyl-sn-glycero-3-phosphocholine
  63592, rxn55494; dG'0 -4.5 +/- 0.7 kcal/mol (eQuilibrator); Rhea 63592, 63593, 63594, 63595
a 1,2-diacyl-sn-glycero-3-phosphocholine + 1-O-(1Z-alkenyl)-2-acyl-sn-glycero-3-phosphoethanolamine <=> H+ + N-acyl-1-O-(1Z-alkenyl)-2-acyl-sn-glycero-3-phosphoethanolamine + a 2-acyl-sn-glycero-3-phosphocholine
  63596, rxn55495; Rhea 63596, 63597, 63598, 63599
H2O + neocasomorphin <=> L-Isoleucine + neocasomorphin-(1-5)
  63600, rxn55496; Rhea 63600, 63601, 63602, 63603
H2O + [Pyr1]apelin-13 <=> L-Phenylalanine + [Pyr1]apelin-12
  63604, rxn55497; Rhea 63604, 63605, 63606, 63607
H2O + apelin-17 <=> L-Phenylalanine + apelin-16
  63608, rxn55498; Rhea 63608, 63609, 63610, 63611
UDPglucuronate + Prunetin => UDP + H+ + prunetin-5-O-beta-D-glucuronide
  63612, rxn55499; dG'0 -17.2 +/- 0.5 kcal/mol (eQuilibrator); Rhea 63612, 63613, 63614, 63615
UDPglucuronate + Prunetin => UDP + 2 H+ + prunetin-C(8)-beta-D-glucuronide
  63616, rxn55500; Rhea 63616, 63617, 63618, 63619
ACP + (hexadecanoyl)adenylate <=> AMP + 2 H+ + hexadecanoyl-acp
  63624, rxn55501; Rhea 63624, 63625, 63626, 63627; not balanced as written (CI:1)
ATP + Palmitate + ACP <=> PPi + AMP + H+ + hexadecanoyl-acp
  63628, rxn55502; Rhea 63628, 63629, 63630, 63631; not balanced as written (CI:1)
ACP + 5'-Acylphosphoadenosine <=> AMP + H+ + a long-chain fatty acyl-[ACP]
  63632, rxn55503; Rhea 63632, 63633, 63634, 63635; not balanced as written (CPDFORMERROR)
ACP + 5'-Acylphosphoadenosine <=> AMP + H+ + a medium-chain fatty acyl-[ACP]
  63636, rxn55504; Rhea 63636, 63637, 63638, 63639; not balanced as written (CPDFORMERROR)
H2O + NAD + (R)-N(6)-lipoyl-L-lysyl-[protein] <=> Nicotinamide + 2''-O-lipoyl-ADP-D-ribose + L-lysyl-[protein]
  63640, rxn55505; Rhea 63640, 63641, 63642, 63643; not balanced as written (CPDFORMERROR)
GDP-beta-L-fucose + L-seryl-[protein] <=> GDP + H+ + 3-O-(alpha-L-fucosyl)-L-seryl-[protein]
  63644, rxn55506; Rhea 63644, 63645, 63646, 63647; not balanced as written (CPDFORMERROR)
O2 + 2 H+ + (7Z,10Z,13Z,16Z)-Docosatetraenoyl-CoA + 2 Fe(II)-[cytochrome b5] <=> 2 H2O + (4Z,7Z,10Z,13Z,16Z)-Docosapentaenoyl-CoA + 2 Fe(III)-[cytochrome b5]
  63648, rxn55507; Rhea 63648, 63649, 63650, 63651; not balanced as written (CPDFORMERROR)
O2 + 2 H+ + (7Z,10Z,13Z,16Z,19Z)-Docosapentaenoyl-CoA + 2 Fe(II)-[cytochrome b5] <=> 2 H2O + (4Z,7Z,10Z,13Z,16Z,19Z)-Docosahexaenoyl-CoA + 2 Fe(III)-[cytochrome b5]
  63652, rxn55508; Rhea 63652, 63653, 63654, 63655; not balanced as written (CPDFORMERROR)
1-Palmitoylglycerophosphocholine + 1-O-hexadecyl-sn-glycero-3-phosphocholine <=> Glycerophosphocholine + 1-O-hexadecyl-2-hexadecanoyl-sn-glycero-3-phosphocholine
  63656, rxn55509; dG'0 1.0 +/- 0.1 kcal/mol (eQuilibrator); Rhea 63656, 63657, 63658, 63659
CO2 + 8-Amino-7-oxononanoate + L-lysyl-[protein] <=> 2 H+ + (7R,8S)-8-amino-7-(carboxyamino)nonanoate + (S)-2-amino-6-oxohexanoyl-[protein]
  63660, rxn55510; Rhea 63660, 63661, 63662, 63663; not balanced as written (CPDFORMERROR)
NADPH + H+ + 8-Amino-7-oxononanoate + L-lysyl-[protein] <=> H2O + NADP + N(6)-[(2S,3R)-2-amino-8-carboxyoctan-3-yl]-L-lysyl-[protein]
  63664, rxn55511; Rhea 63664, 63665, 63666, 63667; not balanced as written (CPDFORMERROR)
H2O + NADP + CO2 + N(6)-[(2S,3R)-2-amino-8-carboxyoctan-3-yl]-L-lysyl-[protein] <=> NADPH + 3 H+ + (7R,8S)-8-amino-7-(carboxyamino)nonanoate + (S)-2-amino-6-oxohexanoyl-[protein]
  63668, rxn55512; Rhea 63668, 63669, 63670, 63671; not balanced as written (CPDFORMERROR)
NADH + H+ + 8-Amino-7-oxononanoate + L-lysyl-[protein] <=> H2O + NAD + N(6)-[(2S,3R)-2-amino-8-carboxyoctan-3-yl]-L-lysyl-[protein]
  63672, rxn55513; Rhea 63672, 63673, 63674, 63675; not balanced as written (CPDFORMERROR)
H2O + NAD + CO2 + N(6)-[(2S,3R)-2-amino-8-carboxyoctan-3-yl]-L-lysyl-[protein] <=> NADH + 3 H+ + (7R,8S)-8-amino-7-(carboxyamino)nonanoate + (S)-2-amino-6-oxohexanoyl-[protein]
  63676, rxn55514; Rhea 63676, 63677, 63678, 63679; not balanced as written (CPDFORMERROR)
2 H+ + (7R,8S)-8-amino-7-(carboxyamino)nonanoate => CO2 + 7-8-Diaminononanoate
  63680, rxn55515; MetaCyc RXN1ZN3-9; Rhea 63680, 63681, 63682, 63683
ATP + (7R,8S)-8-amino-7-(carboxyamino)nonanoate => ADP + Phosphate + H+ + Dethiobiotin
  63684, rxn55516; MetaCyc RXN1ZN3-10; Rhea 63684, 63685, 63686, 63687
ATP + 1-Phosphatidyl-1D-myo-inositol 3-phosphate <=> ADP + H+ + 1-Phosphatidyl-1D-myo-inositol 3,4-bisphosphate
  63688, rxn55517; Rhea 63688, 63689, 63690, 63691
Alcohol + UDPglucuronate <=> UDP + H+ + Glucuronide
  63692, rxn55518; Rhea 63692, 63693, 63694, 63695
UDPglucuronate + Losartan <=> UDP + losartan-1-N-beta-D-glucuronide
  63716, rxn55519; Rhea 63716, 63717, 63718, 63719
UDPglucuronate + Losartan <=> UDP + losartan-2-N-beta-D-glucuronide
  63720, rxn55520; Rhea 63720, 63721, 63722, 63723
UDP + 2 H+ + candesartan O-beta-D-glucuronoside => UDPglucuronate + Candesartan
  63724, rxn55521; Rhea 63724, 63725, 63726, 63727
UDPglucuronate + Candesartan <=> UDP + 2 H+ + candesartan-2-N-beta-D-glucuronide
  63728, rxn55522; Rhea 63728, 63729, 63730, 63731
UDPglucuronate + zolasartan <=> UDP + H+ + zolarsartan O-beta-D-glucuronoside
  63732, rxn55523; Rhea 63732, 63733, 63734, 63735
UDPglucuronate + zolasartan <=> UDP + H+ + zolarsartan-1-N-beta-D-glucuronide
  63744, rxn55524; Rhea 63744, 63745, 63746, 63747
UDPglucuronate + zolasartan <=> UDP + H+ + zolarsartan-2-N-beta-D-glucuronide
  63748, rxn55525; Rhea 63748, 63749, 63750, 63751
UDP-glucose + kermesate <=> UDP + carminate
  63752, rxn55526; MetaCyc RXN-21541; Rhea 63752, 63753, 63754, 63755
UDP-glucose + flavokermesate => UDP + 2 H+ + flavokermesate 7-C-beta-D-glucoside
  63756, rxn55527; MetaCyc RXN-21544; Rhea 63756, 63757, 63758, 63759
1-16:0-lysoPE + 1-O-hexadecyl-sn-glycero-3-phosphocholine <=> Glycerophosphoethanolamine + 1-O-hexadecyl-2-hexadecanoyl-sn-glycero-3-phosphocholine
  63760, rxn55528; dG'0 1.0 +/- 0.1 kcal/mol (eQuilibrator); Rhea 63760, 63761, 63762, 63763
1-Palmitoylglycerophosphocholine + 1-16:0-lysoPE <=> Glycerophosphoethanolamine + 1,2-dihexadecanoyl-sn-glycero-3-phosphocholine
  63764, rxn55529; dG'0 1.0 +/- 0.1 kcal/mol (eQuilibrator); Rhea 63764, 63765, 63766, 63767
2 1-16:0-lysoPE <=> Glycerophosphoethanolamine + 1,2-dipalmitoyl-phosphatidyl-ethanolamine
  63768, rxn55530; dG'0 1.0 +/- 0.1 kcal/mol (eQuilibrator); Rhea 63768, 63769, 63770, 63771
1-Palmitoylglycerophosphocholine + 1-Alkenylglycerophosphoethanolamine <=> Glycerophosphocholine + 1-O-(1Z)-alkenyl-2-hexadecanoyl-sn-glycero-3-phosphoethanolamine
  63772, rxn55531; Rhea 63772, 63773, 63774, 63775
1-O-hexadecyl-sn-glycero-3-phosphocholine + 1-octadecanoyl-2-(5Z,8Z,11Z,14Z)-eicosatetraenoyl-sn-glycero-3-phosphoethanolamine <=> 1-acyl-sn-glycero-3-phosphoethanolamine (n-C18:0) + 1-O-hexadecyl-2-(5Z,8Z,11Z,14Z)-eicosatetraenoyl-sn-glycero-3-phosphocholine
  63776, rxn55532; dG'0 -0.0 +/- 0.0 kcal/mol (eQuilibrator); Rhea 63776, 63777, 63778, 63779
1-Alkenylglycerophosphoethanolamine + 1-hexadecanoyl-2-(5Z,8Z,11Z,14Z-eicosatetraenoyl)-sn-glycero-3-phosphocholine <=> 1-Palmitoylglycerophosphocholine + 1-O-(1Z)-alkenyl-2-(5Z,8Z,11Z,14Z)-eicosatetraenoyl-sn-glycero-3-phosphoethanolamine
  63780, rxn55533; Rhea 63780, 63781, 63782, 63783
1-Alkenylglycerophosphoethanolamine + 1-16:0-2-18:2-phosphatidylcholine <=> 1-Palmitoylglycerophosphocholine + 1-O-(1Z-alkenyl)-2-(9Z,12Z-octadecadienoyl)-sn-glycero-3-phosphoethanolamine
  63784, rxn55534; Rhea 63784, 63785, 63786, 63787
1-Palmitoylglycerophosphocholine + 1-octadecanoyl-2-(5Z,8Z,11Z,14Z)-eicosatetraenoyl-sn-glycero-3-phosphoethanolamine <=> 1-acyl-sn-glycero-3-phosphoethanolamine (n-C18:0) + 1-hexadecanoyl-2-(5Z,8Z,11Z,14Z-eicosatetraenoyl)-sn-glycero-3-phosphocholine
  63788, rxn55535; dG'0 -0.0 +/- 0.0 kcal/mol (eQuilibrator); Rhea 63788, 63789, 63790, 63791
H2O + C-terminal L-alpha-aminoacyl-L-glutamyl-L-glutamyl-[tubulin] <=> L-Glutamate + C-terminal L-alpha-aminoacyl-L-glutamyl-[tubulin]
  63792, rxn55536; Rhea 63792, 63793, 63794, 63795; not balanced as written (CPDFORMERROR)
H2O + C-terminal L-alpha-aminoacyl-L-glutamyl-[tubulin] <=> L-Glutamate + C-terminal L-alpha-aminoacyl-[tubulin]
  63796, rxn55537; Rhea 63796, 63797, 63798, 63799; not balanced as written (CPDFORMERROR)
N1-(3,4-dihydroxybenzoyl)-N8,N'8-citryl-bis(spermidine) + 3,4-dihydroxybenzoyl-[aryl-carrier protein] <=> H+ + petrobactin + holo-[aryl-carrier protein]
  63820, rxn55538; Rhea 63820, 63821, 63822, 63823; not balanced as written (CPDFORMERROR)
H2O + Aspulvinone E => 2 p-hydroxyphenylpyruvate
  63824, rxn55539; Rhea 63824, 63825, 63826, 63827; not balanced as written (MI:C:-1/O:-2|CI:2)
L-Alanine + Vanillin <=> Pyruvate + Vanillylamine
  63828, rxn55540; dG'0 -0.2 +/- 0.5 kcal/mol (eQuilibrator); MetaCyc RXN-8925; Rhea 63828, 63829, 63830, 63831
Vanillylamine + (6E)-8-methylnon-6-enoyl-CoA <=> CoA + H+ + Capsaicin
  63832, rxn55541; dG'0 -6.7 +/- 0.5 kcal/mol (eQuilibrator); MetaCyc RXN-8927; Rhea 63832, 63833, 63834, 63835
O2 + Palmitate => (2R)-2-hydroperoxyhexadecanoate
  63836, rxn55542; Rhea 63836, 63837, 63838, 63839
thioredoxin-dithiol + t-butyl hydroperoxide <=> H2O + trdox + 2-methyl-2-propanol
  63840, rxn55543; Rhea 63840, 63841, 63842, 63843; not balanced as written (CPDFORMERROR)
thioredoxin-dithiol + cumene hydroperoxide <=> H2O + trdox + 1-hydroxycumene
  63844, rxn55544; Rhea 63844, 63845, 63846, 63847; not balanced as written (CPDFORMERROR)
O2 + 2 2',3,4-trihydroxy-trans-chalcone => 2 H2O + 2 3',4'-dihydroxyaurone
  63848, rxn55545; Rhea 63848, 63849, 63850, 63851
O2 + ddca => (2R)-2-hydroperoxydodecanoate
  63852, rxn55546; Rhea 63852, 63853, 63854, 63855
O2 + Myristic acid => (2R)-2-hydroperoxytetradecanoate
  63856, rxn55547; Rhea 63856, 63857, 63858, 63859
O2 + Linoleate => (2R,9Z,12Z)-2-hydroperoxyoctadecadienoate
  63860, rxn55548; Rhea 63860, 63861, 63862, 63863
O2 + ocdca => (2R)-2-hydroperoxyoctadecanoate
  63864, rxn55549; Rhea 63864, 63865, 63866, 63867
O2 + Oleate => (2R,9Z)-2-hydroperoxyoctadecenoate
  63868, rxn55550; Rhea 63868, 63869, 63870, 63871
O2 + 2-Oxoglutarate + L-Isoleucine => CO2 + Succinate + 3(1)-hydroxy-L-isoleucine
  63872, rxn55551; MetaCyc RXN-21280; Rhea 63872, 63873, 63874, 63875
O2 + 2-Oxoglutarate + 3(1)-hydroxy-L-isoleucine => CO2 + Succinate + (4S)-3(1),4-dihydroxy-L-isoleucine
  63876, rxn55552; MetaCyc RXN-21281; Rhea 63876, 63877, 63878, 63879
H2O + isothiocyanate + 2 Fe(III)-[cytochrome c] <=> 2 H+ + S + Cyanate + 2 Fe(II)-[cytochrome c]
  63880, rxn55553; Rhea 63880, 63881, 63882, 63883; not balanced as written (CPDFORMERROR)
H2O2 + L-Tyrosine => H2O + L-Dopa
  63884, rxn55554; MetaCyc RXN-21208; Rhea 63884, 63885, 63886, 63887
Palmitoyl-CoA + sphinga-4E,14Z-dienine <=> CoA + H+ + N-hexadecanoyl-sphinga-4E,14Z-dienine
  63888, rxn55555; dG'0 -6.0 +/- 0.6 kcal/mol (eQuilibrator); Rhea 63888, 63889, 63890, 63891
H2O + ATP + L-Tryptophan => PPi + AMP + H+ + D-Tryptophan
  63892, rxn55556; Rhea 63892, 63893, 63894, 63895
Sulfur-Acceptors <=> (nothing)
  63896, rxn55557; Rhea 63896, 63897, 63898, 63899, 65992, 65993; not balanced as written (MI:R:-1)
H+ + 2 p-hydroxyphenylpyruvate => H2O + (2S)-2-(4-hydoxybenzyl)-3-(4-hydroxyphenyl)-2-furonol carboxylate
  63900, rxn55558; Rhea 63900, 63901, 63902, 63903
H2O + phenguignardate => H+ + 2 Phenylpyruvate
  63904, rxn55559; Rhea 63904, 63905, 63906, 63907
ATP + 6-aza-uridine <=> ADP + H+ + 6-azauridine 5'-phosphate
  63912, rxn55561; Rhea 63912, 63913, 63914, 63915
strcoa + sphinga-4E,14Z-dienine <=> CoA + H+ + N-octadecanoyl-sphinga-4E,14Z-dienine
  63920, rxn55562; dG'0 -6.7 +/- 0.5 kcal/mol (eQuilibrator); Rhea 63920, 63921, 63922, 63923
ATP + 4-Acetyl-1-(beta-D-ribofuranosyl)cytosine <=> ADP + H+ + N(4)-acetylcytidine 5'-phosphate
  63924, rxn55563; dG'0 -2.6 +/- 0.4 kcal/mol (eQuilibrator); Rhea 63924, 63925, 63926, 63927
O2 + 2 H+ + an N-acylsphing-4-enine + 2 Fe(II)-[cytochrome b5] <=> 2 H2O + an N-acyl-sphinga-4E,14Z-dienine + 2 Fe(III)-[cytochrome b5]
  63928, rxn55564; Rhea 63928, 63929, 63930, 63931; not balanced as written (CPDFORMERROR)
ProtoporphyrinogenIX + 3 a ubiquinone <=> Protoporphyrin + 3 a ubiquinol
  63936, rxn55566; Rhea 63936, 63937, 63938, 63939; not balanced as written (CPDFORMERROR)
O2 + 2 H+ + N-(hexanoyl)sphing-4-enine + 2 Fe(II)-[cytochrome b5] <=> 2 H2O + N-hexanoyl-sphinga-4E,14Z-dienine + 2 Fe(III)-[cytochrome b5]
  63940, rxn55567; Rhea 63940, 63941, 63942, 63943; not balanced as written (CPDFORMERROR)
C26-CoA + sphinga-4E,14Z-dienine <=> CoA + H+ + an N-acyl-sphinga-4E,14Z-dienine
  63944, rxn55568; Rhea 63944, 63945, 63946, 63947
H2O + sphinga-4E,14Z-dienine-1-phosphate => Phosphate + sphinga-4E,14Z-dienine
  63948, rxn55569; dG'0 -4.5 +/- 0.3 kcal/mol (eQuilibrator); Rhea 63948, 63949, 63950, 63951
H2O + Sphingoid-1-phosphates <=> Phosphate + Sphingoids
  63952, rxn55570; Rhea 63952, 63953, 63954, 63955
sphinga-4E,14Z-dienine-1-phosphate <=> Phosphoethanolamine + (2E,12Z)-hexadecadienal
  63964, rxn55572; dG'0 1.0 +/- 0.4 kcal/mol (eQuilibrator); Rhea 63964, 63965, 63966, 63967
H+ + 2 p-hydroxyphenylpyruvate <=> 2 H2O + atromentin
  63968, rxn55573; Rhea 63968, 63969, 63970, 63971
Sulfur-Acceptors + dihydropyriculol <=> 2 H+ + Pyriculol + Donor-H2
  63972, rxn55574; Rhea 63972, 63973, 63974, 63975; not balanced as written (CI:2)
Sulfur-Acceptors + dihydropyriculariol <=> 2 H+ + Donor-H2 + pyriculariol
  63976, rxn55575; Rhea 63976, 63977, 63978, 63979; not balanced as written (CI:2)
ATP + 4-thioribothymidine <=> ADP + H+ + 4-thiouridine 5'-phosphate
  63980, rxn55576; dG'0 -3.8 +/- 1.5 kcal/mol (dGPredictor); Rhea 63980, 63981, 63982, 63983
ATP + 5-hydroxyuridine <=> ADP + H+ + 5-hydroxyuridine 5'-phosphate
  63984, rxn55577; dG'0 -2.6 +/- 0.4 kcal/mol (eQuilibrator); Rhea 63984, 63985, 63986, 63987
ATP + 2-thiocytidine <=> ADP + H+ + 2-thiocytidine 5'-phosphate
  63988, rxn55578; dG'0 -3.8 +/- 1.5 kcal/mol (dGPredictor); Rhea 63988, 63989, 63990, 63991
ATP + 5-fluorocytidine <=> ADP + H+ + 5-fluorocytidine 5'-phosphate
  63992, rxn55579; dG'0 -2.6 +/- 0.4 kcal/mol (eQuilibrator); Rhea 63992, 63993, 63994, 63995
H2O + 1-hexadecanoyl-2-(9Z-octadecenoyl)-sn-glycero-3-phosphate => H+ + Oleate + 1-Palmitoylglycerol 3-phosphate
  63996, rxn55580; dG'0 -6.7 +/- 0.6 kcal/mol (eQuilibrator); Rhea 63996, 63997, 63998, 63999
strcoa + Phytosphingosine <=> CoA + H+ + N-octadecanoyl-4-hydroxysphinganine
  64000, rxn55581; dG'0 -5.4 +/- 0.6 kcal/mol (eQuilibrator); Rhea 64000, 64001, 64002, 64003
Palmitoyl-CoA + Phytosphingosine <=> CoA + H+ + N-hexadecanoyl-(4R)-hydroxysphinganine
  64008, rxn55582; dG'0 -4.7 +/- 0.7 kcal/mol (eQuilibrator); Rhea 64008, 64009, 64010, 64011
3 S-Adenosyl-L-methionine + Acetyl-CoA + 2 H+ + 3 Malonyl-CoA + Donor-H2 <=> H2O + 4 CoA + 3 CO2 + 3 S-Adenosyl-homocysteine + Sulfur-Acceptors + fumigermin
  64012, rxn55583; Rhea 64012, 64013, 64014, 64015; not balanced as written (CI:-2)
GDP-beta-L-fucose + alpha-L-Fuc-(1->2)-beta-D-Gal-(1->4)-D-Glc <=> GDP + H+ + alpha-L-Fuc-(1->2)-beta-D-Gal-(1->4)-[alpha-L-Fuc-(1->3)]-D-Glc
  64016, rxn55584; dG'0 -2.1 +/- 0.6 kcal/mol (eQuilibrator); Rhea 64016, 64017, 64018, 64019
GTP + L-seryl-[protein] <=> GDP + H+ + O-phospho-L-seryl-[protein]
  64020, rxn55585; Rhea 64020, 64021, 64022, 64023; not balanced as written (CPDFORMERROR)
N8,N'8-citryl-bis(spermidine) + 3,4-dihydroxybenzoyl-[aryl-carrier protein] <=> H+ + N1-(3,4-dihydroxybenzoyl)-N8,N'8-citryl-bis(spermidine) + holo-[aryl-carrier protein]
  64024, rxn55586; Rhea 64024, 64025, 64026, 64027; not balanced as written (CPDFORMERROR)
N-citryl-spermidine + 3,4-dihydroxybenzoyl-[aryl-carrier protein] <=> H+ + 3,4-dihydroxybenzoate-spermidine-citrate + holo-[aryl-carrier protein]
  64028, rxn55587; Rhea 64028, 64029, 64030, 64031; not balanced as written (CPDFORMERROR)
GDP-beta-L-fucose + a beta-D-galactosyl-(1->4)-N-acetyl-beta-D-6-sulfooxy-glucosaminyl derivative <=> GDP + H+ + a beta-D-galactosyl-(1->4)-[alpha-L-fucosyl-(1->3)]-N-acetyl-beta-D-6-sulfooxy-glucosaminyl derivative
  64032, rxn55588; Rhea 64032, 64033, 64034, 64035
Sphingoid + Docosenoyl-CoA <=> CoA + H+ + N-(13Z-docosenoyl)-sphing-4-enine
  64044, rxn55589; dG'0 -6.7 +/- 0.5 kcal/mol (eQuilibrator); Rhea 64044, 64045, 64046, 64047
Sphinganine + Docosenoyl-CoA <=> CoA + H+ + N-(13Z-docosenoyl)-sphinganine
  64048, rxn55590; dG'0 -6.7 +/- 0.5 kcal/mol (eQuilibrator); Rhea 64048, 64049, 64050, 64051
Phytosphingosine + Docosenoyl-CoA <=> CoA + H+ + N-(13Z-docosenoyl)-4R-hydroxysphinganine
  64052, rxn55591; dG'0 -5.4 +/- 0.6 kcal/mol (eQuilibrator); Rhea 64052, 64053, 64054, 64055
NAD + (1S,2R)-ephedrine <=> NADH + H+ + (R)-2-methylamino-1-phenylpropan-1-one
  64056, rxn55592; dG'0 6.3 +/- 0.3 kcal/mol (eQuilibrator); MetaCyc RXN-21310; Rhea 64056, 64057, 64058, 64059
NAD + (S)-phenylacetylcarbinol <=> NADH + H+ + Pyruvophenone
  64060, rxn55593; dG'0 6.4 +/- 0.3 kcal/mol (eQuilibrator); MetaCyc RXN-21132; Rhea 64060, 64061, 64062, 64063
NAD + (1R,2R)-pseudoephedrine <=> NADH + H+ + (R)-2-methylamino-1-phenylpropan-1-one
  64064, rxn55594; dG'0 6.3 +/- 0.3 kcal/mol (eQuilibrator); MetaCyc RXN-21311; Rhea 64064, 64065, 64066, 64067
NAD + (R)-phenylacetylcarbinol <=> NADH + H+ + Pyruvophenone
  64068, rxn55595; dG'0 6.4 +/- 0.3 kcal/mol (eQuilibrator); MetaCyc RXN-21133; Rhea 64068, 64069, 64070, 64071
Acetyl-CoA + 8 H+ + 8 Malonyl-CoA + ACP <=> 2 H2O + 9 CoA + 8 CO2 + 3,6,8,9-tetrahydroxy-1-oxo-3-(2-oxopropyl)-1,2,3,4-tetrahydroanthracene-2-carboxyl-[ACP]
  64072, rxn55596; Rhea 64072, 64073, 64074, 64075; not balanced as written (CPDFORMERROR)
NADPH + O2 + H+ + 3,6,8,9-tetrahydroxy-1-oxo-3-(2-oxopropyl)-1,2,3,4-tetrahydroanthracene-2-carboxyl-[ACP] <=> H2O + NADP + 2,3,6,8,9-pentahydroxy-1-oxo-3-(2-oxopropyl)-1,2,3,4-tetrahydroanthracene-2-carboxyl-[ACP]
  64076, rxn55597; Rhea 64076, 64077, 64078, 64079; not balanced as written (CPDFORMERROR)
H2O + 2,3,6,8,9-pentahydroxy-1-oxo-3-(2-oxopropyl)-1,2,3,4-tetrahydroanthracene-2-carboxyl-[ACP] <=> H+ + ACP + 2,3,6,8,9-pentahydroxy-1-oxo-3-(2-oxopropyl)-1,2,3,4-tetrahydroanthracene-2-carboxylate
  64080, rxn55598; Rhea 64080, 64081, 64082, 64083; not balanced as written (CPDFORMERROR)
H+ + 2,3,6,8,9-pentahydroxy-1-oxo-3-(2-oxopropyl)-1,2,3,4-tetrahydroanthracene-2-carboxylate <=> CO2 + 2,3,6,8,9-pentahydroxy-3-(2-oxopropyl)-1,2,3,4-tetrahydroanthracen-1-one
  64084, rxn55599; Rhea 64084, 64085, 64086, 64087
Acetyl-CoA + 9 H+ + 9 Malonyl-CoA + ACP <=> 2 H2O + 10 CoA + 9 CO2 + 3-(2,4-dioxopentyl)-3,6,8,9-tetrahydroxy-1-oxo-1,2,3,4-tetrahydroanthracene-2-carboxyl-[ACP]
  64088, rxn55600; Rhea 64088, 64089, 64090, 64091; not balanced as written (CPDFORMERROR)
NADPH + O2 + H+ + 3-(2,4-dioxopentyl)-3,6,8,9-tetrahydroxy-1-oxo-1,2,3,4-tetrahydroanthracene-2-carboxyl-[ACP] <=> H2O + NADP + 3-(2,4-dioxopentyl)-2,3,6,8,9-pentahydroxy-1-oxo-1,2,3,4-tetrahydroanthracene-2-carboxyl-[ACP]
  64092, rxn55601; Rhea 64092, 64093, 64094, 64095; not balanced as written (CPDFORMERROR)
3-(2,4-dioxopentyl)-2,3,6,8,9-pentahydroxy-1-oxo-1,2,3,4-tetrahydroanthracene-2-carboxyl-[ACP] <=> H+ + ACP + 2-acetyl-3,4a,8,10,11,12a-hexahydroxy-1,4,4a,5,12,12a-hexahydrotetracene-1,12-dione
  64096, rxn55602; Rhea 64096, 64097, 64098, 64099; not balanced as written (CPDFORMERROR)
S-Adenosyl-L-methionine + 2-acetyl-3,4a,8,10,11,12a-hexahydroxy-1,4,4a,5,12,12a-hexahydrotetracene-1,12-dione <=> S-Adenosyl-homocysteine + H+ + TAN 1612
  64100, rxn55603; Rhea 64100, 64101, 64102, 64103
5-PP-InsP5 + O-phospho-L-seryl-[protein] <=> Phytate + O-diphospho-L-seryl-[protein]
  64104, rxn55604; Rhea 64104, 64105, 64106, 64107; not balanced as written (CPDFORMERROR)
H2O + N-(5Z,8Z,11Z,14Z)-eicosatetraenoyl-glycine <=> Glycine + Arachidonate
  64108, rxn55605; dG'0 -2.4 +/- 0.7 kcal/mol (eQuilibrator); Rhea 64108, 64109, 64110, 64111
H2O + H+ + an N-acyl-L-phenylalanine <=> Carboxylic acid + L-Phenylalanine
  64112, rxn55606; Rhea 64112, 64113, 64114, 64115
H2O + N-(5Z,8Z,11Z,14Z-eicosatetraenoyl)-L-serine <=> L-Serine + Arachidonate
  64116, rxn55607; dG'0 -0.6 +/- 0.6 kcal/mol (eQuilibrator); Rhea 64116, 64117, 64118, 64119
H2O + H+ + an N-(fatty acyl)-L-serine <=> Carboxylic acid + L-Serine
  64120, rxn55608; Rhea 64120, 64121, 64122, 64123
H2O + N-hexadecanoyl-L-phenylalanine <=> L-Phenylalanine + Palmitate
  64124, rxn55609; Rhea 64124, 64125, 64126, 64127
H2O + N-octadecanoyl-L-phenylalanine <=> L-Phenylalanine + ocdca
  64128, rxn55610; Rhea 64128, 64129, 64130, 64131
H2O + N-(4Z,7Z,10Z,13Z,16Z,19Z-docosahexaenoyl)-L-phenylalanine <=> L-Phenylalanine + Docosahexaenoic acid
  64132, rxn55611; Rhea 64132, 64133, 64134, 64135
H2O + N-(9Z-octadecenoyl)-L-asparagine <=> L-Asparagine + Oleate
  64136, rxn55612; Rhea 64136, 64137, 64138, 64139
H2O + H+ + an N-(fatty acyl)-L-asparagine <=> Carboxylic acid + L-Asparagine
  64140, rxn55613; Rhea 64140, 64141, 64142, 64143
H2O + N-(9Z-octadecenoyl)-L-methionine <=> L-Methionine + Oleate
  64144, rxn55614; dG'0 0.5 +/- 0.4 kcal/mol (eQuilibrator); Rhea 64144, 64145, 64146, 64147
CMP-N-acetylneuraminate + alpha-N-Acetylneuraminyl-2,3-beta-D-galactosyl-1,3-N-acetyl-D- galactosaminyl-R <=> CMP + H+ + an alpha-Neu5Ac-(2->3)-beta-D-Gal-(1->3)-[alpha-Neu5Ac-(2->6)]-beta-D-GlcNAc-R
  64148, rxn55615; Rhea 64148, 64149, 64150, 64151
CMP-N-acetylneuraminate + alpha-Neu5Ac-(2->3)-beta-D-Gal-(1->3)-beta-D-GlcNAc-(1->3)-beta-D-Gal-(1->4)-D-Glc <=> CMP + H+ + alpha-Neu5Ac-(2->3)-beta-D-Gal-(1->3)-[alpha-Neu5Ac-(2->6)]-beta-D-GlcNAc-(1->3)-beta-D-Gal-(1->4)-D-Glc
  64152, rxn55616; Rhea 64152, 64153, 64154, 64155
H2O + H+ + an N-(fatty acyl)-L-methionine <=> Carboxylic acid + L-Methionine
  64156, rxn55617; Rhea 64156, 64157, 64158, 64159
ATP + H2S + glycyl-[methyl-coenzyme M reductase] <=> ADP + Phosphate + thioglycyl-[methyl-coenzyme M reductase]
  64160, rxn55618; Rhea 64160, 64161, 64162, 64163; not balanced as written (CPDFORMERROR)
(S)-(+)-2-Amino-3-hydroxy-2-methylpropionic acid <=> L-Alanine + Formaldehyde
  64164, rxn55619; dG'0 5.1 +/- 0.0 kcal/mol (openTECR); Rhea 64164, 64165, 64166, 64167